Relations of Homo sapiens TAF1A-AS1 in Comparative Toxicogenomics Database, through Pathway Commons

TAF1A-AS1 is affected by S-(1,2-dichlorovinyl)-L-cysteine [PMID 35811015]; aristolochic acid A [PMID 33212167]; cyclosporin A [PMID 27989131]; sodium dodecyl sulfate [PMID 31734321]; valproic acid [PMID 29154799]; vorinostat [PMID 27188386].